Receptor: Olfr720
Organism: Mus musculus

Ligands in cell-cell communication lists:
1. Apoa1 (Apolipoprotein A-I): listed by NicheNet v1; predicted
2. Klk1b22 (Kallikrein 1-related peptidase b22): listed by NicheNet v1; predicted
3. Pcdh1: listed by NicheNet v1; predicted